Coenzyme A biosynthesis in Clostridium botulinum (strain Loch Maree / Type A3)

Class: Cofactor biosynthesis

Sub-pathway: CoA from (R)-pantothenate
Step 1 of 5: Type III pantothenate kinase, gene coaX (CLK_2987), UniProt B1KTC5, EC 2.7.1.33
  (R)-pantothenate + ATP = (R)-4'-phosphopantothenate + ADP + H(+) [RHEA:16373]
  Cofactors: NH4(+), K(+)
  Location: Cytoplasm
  Function: Catalyzes the phosphorylation of pantothenate (Pan), the first step in CoA biosynthesis.
  Evidence for the pathway: by sequence model
Step 4 of 5: Phosphopantetheine adenylyltransferase, gene coaD (CLK_1875), UniProt B1KX43, EC 2.7.7.3
  (R)-4'-phosphopantetheine + ATP + H(+) = 3'-dephospho-CoA + diphosphate [RHEA:19801]
  Cofactors: Mg(2+)
  Location: Cytoplasm
  Evidence for the pathway: by sequence model
